Reaction: L-lysine + Phe-(Gly)6 = Lys-Phe-(Gly)6 + H2O
Not balanced or not checked.
Compounds:
- L-lysine (MNXM1364268; chebi:32551), C6H15N2O2, charge 1, SMILES [NH3+]CCCC[C@H]([NH3+])C(=O)[O-]
- Phe-(Gly)6 (MNXM168852; sabiorkM:24642)
- Lys-Phe-(Gly)6 (MNXM168262; sabiorkM:24658)
- H2O (WATER; mnx:WATER), H2O, charge 0, SMILES [H]O[H]

The same reaction in each source database:
- SABIO-RK: H2O + Lys-Phe-(Gly)6 = Lysine + Phe-(Gly)6

Names: membrane alanyl aminopeptidase
EC numbers: 3.4.11.2 (membrane alanyl aminopeptidase)
Source identifiers: SABIO-RK 9800
MetaNetX MNXR134011
